An enzyme

[Reaction]
- castasterone + O2 + [reduced NADPH---hemoprotein reductase] = brassinolide + 2 H2O + [oxidized NADPH---hemoprotein reductase]

[Reactions in KEGG]
- Teasterone + [Reduced NADPH---hemoprotein reductase] + Oxygen <=> 7-Oxateasterone + [Oxidized NADPH---hemoprotein reductase] + 2 H2O (R08840)
- Typhasterol + [Reduced NADPH---hemoprotein reductase] + Oxygen <=> 7-Oxatyphasterol + [Oxidized NADPH---hemoprotein reductase] + 2 H2O (R08841)
- Castasterone + [Reduced NADPH---hemoprotein reductase] + Oxygen <=> Brassinolide + [Oxidized NADPH---hemoprotein reductase] + 2 H2O (R07471)

[Substrates]
- castasterone; O2; [reduced NADPH---hemoprotein reductase]

[Products]
- brassinolide; H2O; [oxidized NADPH---hemoprotein reductase]

[Pathways]
- Brassinosteroid biosynthesis (map00905)
- Metabolic pathways (map01100)
- Biosynthesis of secondary metabolites (map01110)

The enzyme described above: brassinolide synthase
EC 1.14.14.180
Class: Oxidoreductases > Acting on paired donors, with incorporation or reduction of molecular oxygen > With reduced flavin or flavoprotein as one donor, and incorporation of one atom of oxygen into the other donor
Systematic name: castasterone,NADPH---hemoprotein reductase:oxygen oxidoreductase (lactonizing, brassinolide-forming)
Also called: CYP85A2 (gene name); CYP85A3 (gene name)

[Comment]
- This cytochrome P-450 (heme thiolate) plant enzyme catalyses the lactonization of several brassinosteroids, including castasterone, teasterone, and typhasterol. The CYP85A2 enzyme of Arabidopsis thaliana also catalyses the activity of EC 1.14.14.179, brassinosteroid 6-oxygenase.

[Orthologs]
- brassinosteroid 6-oxygenase / brassinolide synthase (CYP85A3, K25959)
- brassinosteroid 6-oxygenase / brassinolide synthase (CYP85A2, BR6OX2, K12640): Arabidopsis BR6OX2

[History]
- EC 1.14.14.180 created 2022

[References]
- Nomura T et al. The last reaction producing brassinolide is catalyzed by cytochrome P-450s, CYP85A3 in tomato and CYP85A2 in Arabidopsis. J Biol Chem 280:17873-9 (2005) PMID:15710611
- Kim TW et al. Arabidopsis CYP85A2, a cytochrome P450, mediates the Baeyer-Villiger oxidation of castasterone to brassinolide in brassinosteroid biosynthesis. Plant Cell 17:2397-412 (2005) PMID:16024588
- Katsumata T et al. Arabidopsis CYP85A2 catalyzes lactonization reactions in the biosynthesis of 2-deoxy-7-oxalactone brassinosteroids. Biosci Biotechnol Biochem 72:2110-7 (2008) PMID:18685225
